CAND1: innate immunity interactions
Curated in InnateDB. Organism: Homo sapiens.

- CAND1 interacts with CUL2 (physical association). anti tag coimmunoprecipitation, epithelial cell, cervical cancer cell line, PMID 12609982; affinity chromatography technology, PMID 18173839; affinity chromatography technology, PMID 12609982; affinity chromatography technology, PMID 21249194; affinity chromatography technology, PMID 22405651
- CAND1 interacts with CUL3 (physical association). anti tag coimmunoprecipitation, epithelial cell, cervical cancer cell line, PMID 12609982; affinity chromatography technology, PMID 12609982; affinity chromatography technology, PMID 21249194; affinity chromatography technology, PMID 21145461; affinity chromatography technology, PMID 22013077; affinity chromatography technology, PMID 22405651
- CAND1 interacts with CUL4A (physical association). anti tag coimmunoprecipitation, epithelial cell, cervical cancer cell line, PMID 12609982; affinity chromatography technology, PMID 16964240; affinity chromatography technology, PMID 15448697; affinity chromatography technology, PMID 12609982; affinity chromatography technology, PMID 21249194; affinity chromatography technology, PMID 19295130; affinity chromatography technology, PMID 22474075; affinity chromatography technology, PMID 17079684; affinity chromatography technology, PMID 21145461; affinity chromatography technology, PMID 18606781; affinity chromatography technology, PMID 12504026; affinity chromatography technology, PMID 12504025; affinity chromatography technology, PMID 22405651
- CAND1 interacts with CUL4B (physical association). anti tag coimmunoprecipitation, epithelial cell, cervical cancer cell line, PMID 12609982; coimmunoprecipitation, epithelial cell, cervical cancer cell line, PMID 12609982; affinity chromatography technology, PMID 12609982; affinity chromatography technology, PMID 21145461; anti tag coimmunoprecipitation, epithelial cell, embryonic kidney cell line, PMID 21145461
- CAND1 interacts with CUL5 (physical association). affinity chromatography technology, PMID 21249194; affinity chromatography technology, PMID 21145461; affinity chromatography technology, PMID 12504025; affinity chromatography technology, PMID 22405651; anti tag coimmunoprecipitation, epithelial cell, embryonic kidney cell line, PMID 21145461
- CAND1 interacts with Cul1 (physical association). anti tag coimmunoprecipitation, embryonic kidney cell line, PMID 17439941; tandem affinity purification, embryonic kidney cell line, PMID 12684064
- CUL1 interacts with CAND1 (physical association). anti bait coimmunoprecipitation, PMID 17290223; coimmunoprecipitation, embryonic kidney cell line, PMID 12684064; anti tag coimmunoprecipitation, epithelial cell, cervical cancer cell line, PMID 12609982; affinity chromatography technology, PMID 12706828; affinity chromatography technology, PMID 16036220; affinity chromatography technology, PMID 17439941; affinity chromatography technology, PMID 18173839; affinity chromatography technology, PMID 12609982; affinity chromatography technology, PMID 21249194; affinity chromatography technology, PMID 21145461; affinity chromatography technology, PMID 16861300; affinity chromatography technology, PMID 22474075; affinity chromatography technology, PMID 12504026; affinity chromatography technology, PMID 12684064; affinity chromatography technology, PMID 21169563; affinity chromatography technology, PMID 22767593; affinity chromatography technology, PMID 17438373; affinity chromatography technology, PMID 22013077; affinity chromatography technology, PMID 12504025; affinity chromatography technology, PMID 22405651; affinity chromatography technology, PMID 23453757; anti tag coimmunoprecipitation, epithelial cell, embryonic kidney cell line, PMID 21145461